Pathway figure: Pulsed electric field: A “green” extraction technology for biomolecular products from glycerol with fermentation of non-Saccharomyces yeasts
Paper: Pulsed electric field: A “green” extraction technology for biomolecular products from glycerol with fermentation of non-Saccharomyces yeasts. Evangelia A. Tsapou, et al. Front Bioeng Biotechnol. 2022;10:964174. PMC9513813, F3

Caption: The pentose phosphate pathway and other metabolic routes for polyol production with glucose carbon source.
